# R-Salbutamol
KEGG compound C11770
Also called: (-)-Salbutamol; Levalbuterol

Properties:
  Formula: C13H21NO3
  Exact mass: 239.1521
  Mol weight: 239.3107

Comment:
  Same as: D08124

Cross-references:
  CAS: 34391-04-3
  PubChem: 13934
  ChEBI: 8746
  PDB-CCD: 68H[PDBj]
  NIKKAJI: J428.072E
